Pathway figure: Traditional Chinese medicine for colorectal cancer treatment: potential targets and mechanisms of action
Paper: Traditional Chinese medicine for colorectal cancer treatment: potential targets and mechanisms of action. Jin-Fang Chen, et al. Chin Med. 2023;18:14. PMC9923939, F7
Possible Homo sapiens genes, matched automatically to the figure's text: NODAL, SMAD5, SMAD1, SMAD3, SMAD2, SMAD6, SMAD7, SMAD4, MSD
Possible Mus musculus genes, matched automatically to the figure's text: Nodal, ras, Smad5, Smad1, Smad3, Smad2, Smad6, Smad7, Smad4

Caption: The active compounds of TCM and the Chinese herb formula act on the TGF-β/Smad signaling pathway. JPJD JianPi JieDu Recipe, MSD modified Shenlingbaizhu Decoction, PZH Pien Tze Huang. The figure was created by Figdraw (https://www.figdraw.com/static/index.html#/)
